Beta-1,3-galactosyltransferase 2 (gene B3GALT2, UniProt O43825, HMDBP01698, locus 1q31); also called Beta-1,3-GalTase 2, Beta3Gal-T2, Beta3GalT2, UDP-galactose:2-acetamido-2-deoxy-D-glucose 3beta-galactosyltransferase 2

Organism: Homo sapiens
EC: 2.4.1.86
Location: Golgi apparatus membrane; Single-pass type II membrane protein (Probable)
General function: Involved in galactosyltransferase activity
Specific function: Beta-1,3-galactosyltransferase that transfers galactose from UDP-galactose to substrates with a terminal beta-N- acetylglucosamine (beta-GlcNAc) residue. Can also utilize substrates with a terminal galactose residue, albeit with lower efficiency. Involved in the biosynthesis of the carbohydrate moieties of glycolipids and glycoproteins. Inactive towards substrates with terminal alpha-N-acetylglucosamine (alpha-GlcNAc) or alpha-N-acetylgalactosamine (alpha-GalNAc) residues
Domains: Galactosyl_T (PF01762)

Associated metabolites
Manganese

Gene Ontology
Component: membrane; cell part
Function: galactosyltransferase activity; transferase activity, transferring hexosyl groups; transferase activity, transferring glycosyl groups; catalytic activity; transferase activity
Process: macromolecule metabolic process; macromolecule modification; protein modification process; protein amino acid glycosylation; metabolic process

References
PMID 14702039, PMID 15489334, PMID 16710414, PMID 11318611, PMID 9582303, PMID 9417100